Kinetic measurements of one enzymatic reaction
Saccharomyces cerevisiae: diphosphoinositol-polyphosphate diphosphatase (EC 3.6.1.52), SIW14 (P53965). Source: Structural and biochemical characterization of Siw14: A protein-tyrosine phosphatase fold that metabolizes inositol pyrophosphates (PMID 29540476).
  forward direction; recombinant; 30 °C; kcat/Km(1,5-Bisdiphosphoinositol 2,3,4,6-tetrakisphosphate) 6.2e+04 M^-1 s^-1, concentration(1,5-Bisdiphosphoinositol 2,3,4,6-tetrakisphosphate) 1.3e-06 to 8e-05 M, Km(1,5-Bisdiphosphoinositol 2,3,4,6-tetrakisphosphate) 1.01e-05 ± 1.5e-06 M, kcat 0.63 ± 0.03 s^-1

Reaction: H2O + 1,5-Bisdiphosphoinositol 2,3,4,6-tetrakisphosphate <-> Phosphate + 1-Diphosinositol pentakisphosphate (SABIO-RK)